Pathway: L-arginine biosynthesis
Organism: Aeropyrum pernix (strain ATCC 700893 / DSM 11879 / JCM 9820 / NBRC 100138 / K1)

Class: Amino-acid biosynthesis

Member: Putative [LysW]-aminoadipate semialdehyde/glutamate semialdehyde transaminase, gene lysJ (APE_1464), UniProt Q9YBY6, EC 2.6.1.118, 2.6.1.124
  [amino-group carrier protein]-C-terminal-gamma-(L-lysyl)-L-glutamate + 2-oxoglutarate = [amino-group carrier protein]-C-terminal-N-(1-carboxy-5-oxopentan-1-yl)-L-glutamine + L-glutamate [RHEA:41952]
  [amino-group carrier protein]-C-terminal-gamma-(L-ornithyl)-L-glutamate + 2-oxoglutarate = [amino-group carrier protein]-C-terminal-gamma-(L-glutamyl-5-semialdehyde)-L-glutamate + L-glutamate [RHEA:52672]
  Cofactors: pyridoxal 5'-phosphate
  Location: Cytoplasm
  Function: Involved in both the arginine and lysine biosynthetic pathways.
  Evidence for the pathway: by sequence model
Member: Putative [LysW]-lysine/[LysW]-ornithine hydrolase, gene lysK (APE_1467.1), UniProt Q9YBY3, EC 3.5.1.130, 3.5.1.132
  [amino-group carrier protein]-C-terminal-gamma-(L-lysyl)-L-glutamate + H2O = [amino-group carrier protein]-C-terminal-L-glutamate + L-lysine [RHEA:48684]
  [amino-group carrier protein]-C-terminal-gamma-(L-ornithyl)-L-glutamate + H2O = [amino-group carrier protein]-C-terminal-L-glutamate + L-ornithine [RHEA:52676]
  Cofactors: Zn(2+), Co(2+)
  Location: Cytoplasm
  Evidence for the pathway: by sequence model
Member: Putative [LysW]-L-2-aminoadipate/[LysW]-L-glutamate phosphate reductase, gene lysY (APE_1462), UniProt Q9YBY8, EC 1.2.1.103, 1.2.1.106
  [amino-group carrier protein]-C-terminal-N-(1-carboxy-5-oxopentan-1-yl)-L-glutamine + phosphate + NADP(+) = [amino-group carrier protein]-C-terminal-N-(1-carboxy-5-phosphooxy-5-oxopentan-1-yl)-L-glutamine + NADPH + H(+) [RHEA:41948]
  [amino-group carrier protein]-C-terminal-gamma-(L-glutamyl-5-semialdehyde)-L-glutamate + phosphate + NADP(+) = [amino-group carrier protein]-C-terminal-gamma-(5-phospho-L-glutamyl)-L-glutamate + NADPH + H(+) [RHEA:52668]
  Location: Cytoplasm
  Function: Involved in both the arginine and lysine biosynthetic pathways.
  Evidence for the pathway: by sequence model
Member: Putative [LysW]-aminoadipate/[LysW]-glutamate kinase, gene lysZ (APE_1461.1), UniProt Q9YBY9, EC 2.7.2.17, 2.7.2.19
  [amino-group carrier protein]-C-terminal-N-(1,4-dicarboxybutan-1-yl)-L-glutamine + ATP = [amino-group carrier protein]-C-terminal-N-(1-carboxy-5-phosphooxy-5-oxopentan-1-yl)-L-glutamine + ADP [RHEA:41944]
  [amino-group carrier protein]-C-terminal-gamma-(L-glutamyl)-L-glutamate + ATP = [amino-group carrier protein]-C-terminal-gamma-(5-phospho-L-glutamyl)-L-glutamate + ADP [RHEA:52632]
  Location: Cytoplasm
  Function: Involved in both the arginine and lysine biosynthetic pathways. Phosphorylates the LysW-bound precursors glutamate (for arginine biosynthesis), respectively alpha-aminoadipate (for lysine biosynthesis).
  Evidence for the pathway: by sequence model
